MNXR164443: non-reducing end alpha-L-arabinofuranosidase

Reaction: alpha-L-arabinofuranose (MNXM735718) + a (1,5)-alpha-L-arabinan (MNXM741621) = an alpha(1,5)-L-arabinan with alpha(1,3) branching (MNXM743786) + H2O (WATER)
Mass and charge balanced.
Compounds:
- alpha-L-arabinofuranose (MNXM735718; chebi:28772), C5H10O5, charge 0, SMILES OC[C@@H]1O[C@@H](O)[C@H](O)[C@H]1O
- a (1,5)-alpha-L-arabinan (MNXM741621; metacycM:1-5-L-Arabinooligosaccharides), C30H48O25*2, charge 0, SMILES [*]OC[C@@H]1O[C@@H](OC[C@@H]2O[C@@H](OC[C@@H]3O[C@@H](OC[C@@H]4O[C@@H](OC[C@@H]5O[C@@H](OC[C@@H]6O[C@@H](O[*])[C@H](O)[C@H]6O)[C@H](O)[C@H]5O)[C@H](O)[C@H]4O)[C@H](O)[C@H]3O)[C@H](O)[C@H]2O)[C@H](O)[C@H]1O
- an alpha(1,5)-L-arabinan with alpha(1,3) branching (MNXM743786; metacycM:Alpha-1-3-Branched-Arabinans), C35H56O29*2, charge 0, SMILES [*]OC[C@@H]1O[C@@H](OC[C@@H]2O[C@@H](OC[C@@H]3O[C@@H](OC[C@@H]4O[C@@H](OC[C@@H]5O[C@@H](OC[C@@H]6O[C@@H](O[*])[C@H](O)[C@H]6O)[C@H](O)[C@H]5O)[C@H](O)[C@H]4O)[C@H](O)[C@H]3O)[C@H](O)[C@H]2O[C@@H]2O[C@@H](CO)[C@H](O)[C@H]2O)[C@H](O)[C@H]1O
- H2O (WATER; mnx:WATER), H2O, charge 0, SMILES [H]O[H]
EC numbers: 3.2.1.55 (non-reducing end alpha-L-arabinofuranosidase)

The same reaction in each source database:
- MetaCyc RXN-19757: an alpha(1,5)-L-arabinan with alpha(1,3) branching + H2O => a (1,5)-alpha-L-arabinan + alpha-L-arabinofuranose
